# probable transcriptional regulator (PA4094)

Organism: Pseudomonas aeruginosa PAO1
Location: Cytoplasmic
General function: regulation of transcription, DNA-templated
Specific function: sequence-specific DNA binding transcription factor activity, sequence-specific DNA binding, DNA binding